SynGO synapse annotation of Myo5a
GO-CAM causal activity model. Organism: Rattus norvegicus.
Rationale: Myosin Va shows a partial colocalization with GluR1 and GluR2 subunits in primary neuronal cultures (Fig. 2a,b).. Experimental description: Organotypic cultures of hippocampal slices were prepared from postnatal day 5-6 rats. 28/6/2017 Pim - Myo5A overexpression construct was of *mouse* origin: "The C-terminal sequences (globular tails) of mouse myosin Va (amino acids 1,473-1,880), rat myosin Vb (amino acids 1,436 to 1,846) and human myosin VI (amino acids 835 to 1,285) were cloned upstream of the coding sequence of enhanced GFP (Clontech)"
Gene products: Myo5a

Annotated activities:
1. activity of Myo5a [PMID 18311135]
   occurs in: postsynapse (part of Schaffer collateral - CA1 synapse) [PMID 18311135]

2. activity of Myo5a [PMID 18311135]
   occurs in: postsynapse (part of glutamatergic synapse (part of hippocampal formation)) [PMID 18311135]